profenofos
Rattus norvegicus, Comparative Toxicogenomics Database, MeSH C024273

Profenofos results in decreased expression of mRNA:
- Arid1a, Chrdl1, Gch1, Grin2a, Lamc1, Mcam, Myo1d, Nell1, Nrbf2, Slc1a1 (PMID 17569032)
- Cyp19a1, Cyp2c11, Cyp3a2 (PMID 18828448)

Profenofos results in increased expression of mRNA:
- Cyp11a1, Cyp17a1, Hao2, Hp, Ms4a6a, Pdzrn3, Rgs2, Rwdd2b, Star (PMID 17569032)
- Cat, Sod1 (PMID 23495063)

Profenofos results in decreased expression of protein:
- Cyp2c11, Cyp3a2 (PMID 18828448)

Profenofos results in decreased activity of protein:
- Ache (PMID 21251949)

Effects on cell and tissue processes:
- profenofos results in decreased cell population proliferation, in PC12 Cells (PMID 23495063)
- Vitamin E inhibits the reaction [profenofos results in decreased cell population proliferation], in PC12 Cells (PMID 23495063)
- profenofos results in increased reactive oxygen species metabolic process, in PC12 Cells (PMID 23495063)
- Vitamin E inhibits the reaction [profenofos results in increased reactive oxygen species metabolic process], in PC12 Cells (PMID 23495063)
